The Receptor Activity-Modifying Protein (RAMP) Family (TC 8.A.127)
============================================================

Transporter Classification Database family. Class 8: Accessory Factors Involved in Transport; subclass 8.A: Auxiliary transport proteins.

The Receptor Activity-Modifying Protein (RAMP) Family RAMPs (1-3) in humans are proteolytically processed, single transmembrane, accessory proteins, crucial for plasma membrane expression, but they also determine receptor phenotype of various G-protein-coupled receptors (Bomberger et al. 2005). For example, adrenomedullin receptors are comprised of RAMP2 or RAMP3 (AM1R and AM2R, respectively) and the calcitonin receptor-like receptor (CRLR; Q16602; TC# 9.A.14.4.12), while a CRLR heterodimer with RAMP1 yields a calcitonin gene-related peptide receptor. The PDZ type I domain, present in the C terminus of RAMP3, but not in RAMP1 or RAMP2, leads to protein-protein interactions that determine receptor trafficking. The CRLR-RAMP complex undergoes agonist-stimulated desensitization and internalization and fails to resensitize (i.e. degradation of the receptor complex). Co-expression of N-ethylmaleimide-sensitive factor (NSF) with the CRLR-RAMP3 complex, but not CRLR-RAMP1 or CRLR-RAMP2 complex, altered receptor trafficking to a recycling pathway. Mutational analysis of RAMP3, by deletion and point mutations, indicated that the PDZ motif of RAMP3 interacts with NSF to cause the change in trafficking. The role of RAMP3 and NSF in AM2R recycling was confirmed in rat mesangial cells, where RNA interference with RAMP3 and pharmacological inhibition of NSF both resulted in a lack of receptor resensitization/recycling after agonist-stimulated desensitization. Thus, functional differences between the AM1R and AM2R occur at the level of post-endocytic receptor trafficking (Bomberger et al. 2005). The interactome of G protein-coupled receptors and receptor activity-modifying proteins has been examined and reviewed (Kotliar et al. 2023).